Reaction: 1,2-Diacyl-sn-glycerol(18:1(9Z)/18:2(9Z,12Z)) + H2O = (9Z,12Z)-octadecadienoate + 1-monoacylglycerol (18:1(9Z))
Not balanced or not checked.
Compounds:
- 1,2-Diacyl-sn-glycerol(18:1(9Z)/18:2(9Z,12Z)) (MNXM1091545; biggM:12dgr1819Z182n6)
- H2O (WATER; mnx:WATER), H2O, charge 0, SMILES [H]O[H]
- (9Z,12Z)-octadecadienoate (MNXM1108069; chebi:30245), C18H31O2, charge -1, SMILES CCCCC/C=C\C/C=C\CCCCCCCC(=O)[O-]
- 1-monoacylglycerol (18:1(9Z)) (MNXM147360; biggM:mag1819Z)

The same reaction in each source database:
- BiGG: H+ + Linoleic acid (all cis C18:2) n-6 + 1-monoacylglycerol (18:1(9Z)) = H2O H2O + 1,2-Diacyl-sn-glycerol(18:1(9Z)/18:2(9Z,12Z))

Names: Diacylglycerol acylhydrolase (18:1(9Z)/18:2(9Z,12Z))

Source identifiers: BiGG DAGAH_OLE_LNA_c
MetaNetX MNXR155538
